MNXR203428: reaction in the MetaNetX namespace

Reaction: 1-O-docosyl (9Z)-octadecenoate (MNXM103008) + CoA (MNXM727276) = (9Z)-octadecenoyl-CoA (MNXM1364155) + docosan-1-ol (MNXM1370069)
Mass and charge balanced.
Compounds:
- 1-O-docosyl (9Z)-octadecenoate (MNXM103008; chebi:165648), C40H78O2, charge 0, SMILES CCCCCCCC/C=C\CCCCCCCC(=O)OCCCCCCCCCCCCCCCCCCCCCC
- CoA (MNXM727276; chebi:57287), C21H32N7O16P3S, charge -4, SMILES CC(C)(COP(=O)([O-])OP(=O)([O-])OC[C@H]1O[C@@H](N2C=NC3=C2N=CN=C3N)[C@H](O)[C@@H]1OP(=O)([O-])[O-])[C@@H](O)C(=O)NCCC(=O)NCCS
- (9Z)-octadecenoyl-CoA (MNXM1364155; chebi:57387), C39H64N7O17P3S, charge -4, SMILES CCCCCCCC/C=C\CCCCCCCC(=O)SCCNC(=O)CCNC(=O)[C@H](O)C(C)(C)COP(=O)([O-])OP(=O)([O-])OC[C@H]1O[C@@H](N2C=NC3=C2N=CN=C3N)[C@H](O)[C@@H]1OP(=O)([O-])[O-]
- docosan-1-ol (MNXM1370069; chebi:31000), C22H46O, charge 0, SMILES CCCCCCCCCCCCCCCCCCCCCCO

The same reaction in each source database:
- Rhea 81783: docosan-1-ol + (9Z)-octadecenoyl-CoA = 1-O-docosyl (9Z)-octadecenoate + CoA
